amyloid beta-protein (1-42)
Danio rerio, Comparative Toxicogenomics Database, MeSH C075222

Interactions in context:
- [Aluminum Chloride results in increased expression of APPB mRNA] which results in increased abundance of amyloid beta-protein (1-42) (PMID 39288838)
